Compound: Rhizathalene A
KEGG compound C21765

Properties
* Formula: C20H32
* Exact mass: 272.2504
* Mol weight: 272.4681

Reactions
* Geranylgeranyl diphosphate <=> Rhizathalene A + Diphosphate (R11920, EC 4.2.3.195)

Cross-references
* PubChem: 354264357
